Organism: Homo sapiens
Category: Drug Action

## Summary
Methyclothiazide is an oral diuretic drug which acts in the kidney, specifically in the distal convoluted tubule of the nephron. It is used for use in the management of hypertension either as the sole therapeutic agent or to enhance the effect of other antihypertensive drugs in the more severe forms of hypertension. Also used as adjunctive therapy in edema associated with congestive heart failure, hepatic cirrhosis, and corticosteroid and estrogen therapy. In the distal convoluted tubule (DCT), the regulation of ions such as sodium, potassium, calcium, chloride and magnesium occur. In epithelial cells of the DCT, the basolateral membrane consists of the Na+/K+ ATPase, which pumps Na+ into the interstitium-blood area and K+ into the epithelial cell; the Na+/Ca2+ exchanger, which pumps Na+ into the cell and Ca2+ into the interstitium-blood; and the chloride transporter which transports chloride into the interstitium-blood. The apical membrane contains a calcium channel which transports calcium from the lumen into the epithelial cell, a potassium channel which transports K+ out of the epithelial cell and a Na+/Cl- cotransporter which transports Na+ and Cl- into the epithelial cell. Methyclothiazide targets this Na+/Cl- cotransporter. Methyclothiazide is transported from the blood into the epithelial cells, then is transported into the urine through the multidrug resistant associated protein-4. In the lumen in has access to the Na+/Cl- transporter and inhibits it preventing Na+ reabsorption. The inhibition of Na+ reabsorption results in a low cytosolic concentration of Na+ and increases the solute concentration of the lumen. This decreases the lumen-epithelial cell concentration gradient and as a result, less water would be reabsorbed from the urine. This effect is valued in conditions such as hypertension because it allows more water to be excreted in urine rather than be absorbed in the blood where it increases blood volume. Side effects such as frequent urination, stomach pain, upset stomach, constipation, diarrhea, loss of appetite, headache, blurred vision can occur from taking methyclothiazide.

## Proteins
Aquaporin-2 (AQP2, P41181); Transient receptor potential cation channel subfamily V member 5 (TRPV5, Q9NQA5); ATP-binding cassette sub-family C member 8 (ABCC8, Q09428); ATP-sensitive inward rectifier potassium channel 8 (KCNJ8, Q15842); ATP-sensitive inward rectifier potassium channel 11 (KCNJ11, Q14654); ATP-binding cassette sub-family C member 9 (ABCC9, O60706); Sodium/calcium exchanger 3 (SLC8A3, P57103); Chloride channel protein ClC-Ka (CLCNKA, P51800); Sodium/potassium-transporting ATPase subunit alpha-1 (ATP1A1, P05023); Sodium/potassium-transporting ATPase subunit alpha-2 (ATP1A2, P50993); Sodium/potassium-transporting ATPase subunit alpha-3 (ATP1A3, P13637); Sodium/potassium-transporting ATPase subunit alpha-4 (ATP1A4, Q13733); Sodium/potassium-transporting ATPase subunit beta-1 (ATP1B1, P05026); Sodium/potassium-transporting ATPase subunit beta-2 (ATP1B2, P14415); Sodium/potassium-transporting ATPase subunit beta-3 (ATP1B3, P54709); Sodium/potassium-transporting ATPase subunit gamma (FXYD2, P54710); Solute carrier family 22 member 6 (SLC22A6, Q4U2R8); Multidrug resistance-associated protein 4 (ABCC4, O15439); ATPase, (Na+)/K+ transporting, beta 4 polypeptide; Transporter

## Genes in the diagram
SLC12A3

## Compounds and other labels in the diagram
Calcium; Chloride ion; Methyclothiazide; Potassium; Sodium; Water

## References
PMID 9048343, PMID 15509592, PMID 16120822, PMID 18768590, PMID 10945469, PMID 11549322, PMID 21671119, PMID 16554811, PMID 7716548, PMID 8595887, PMID 9573340

Pathway: Methyclothiazide Diuretic Action Pathway (SMP0123143)